Organism: Mus musculus
Source: TRRUST v2
Content: regulatory links found by sentence-based text mining and checked by hand

Repressed targets (2):
- Cdh1 (cadherin 1): PMID 21258411
- Fos (Fos proto-oncogene, AP-1 transcription factor subunit): PMID 1900040

Targets, direction not stated (1):
- Mmp2 (matrix metallopeptidase 2): PMID 16258061

Transcription factor: Fosb (Fos B proto-oncogene, AP-1 transcription factor subunit)
